Organism: Homo sapiens

Regulation collected from pathway and interaction resources:
1. BIRC6+RPS27A complex activates [this gene product] [SIGNOR; PMID 34199813]
2. BIRC6+UBA52 complex activates [this gene product] [SIGNOR; PMID 34199813]
3. BIRC6+UBB complex activates [this gene product] [SIGNOR; PMID 34199813]
4. BIRC6+UBC complex activates [this gene product] [SIGNOR; PMID 34199813]
5. RPS27A+UBE2A complex activates [this gene product] [SIGNOR; PMID 34199813]
6. RPS27A+UBE2B complex activates [this gene product] [SIGNOR; PMID 34199813]
7. RPS27A+UBE2C complex activates [this gene product] [SIGNOR; PMID 34199813]
8. RPS27A+UBE2D1 complex activates [this gene product] [SIGNOR; PMID 34199813]
9. RPS27A+UBE2D2 complex activates [this gene product] [SIGNOR; PMID 34199813]
10. RPS27A+UBE2D3 complex activates [this gene product] [SIGNOR; PMID 34199813]
11. RPS27A+UBE2D4 complex activates [this gene product] [SIGNOR; PMID 34199813]
12. RPS27A+UBE2E1 complex activates [this gene product] [SIGNOR; PMID 34199813]
13. RPS27A+UBE2E2 complex activates [this gene product] [SIGNOR; PMID 34199813]
14. RPS27A+UBE2E3 complex activates [this gene product] [SIGNOR; PMID 34199813]
15. RPS27A+UBE2G1 complex activates [this gene product] [SIGNOR; PMID 34199813]
16. RPS27A+UBE2G2 complex activates [this gene product] [SIGNOR; PMID 34199813]
17. RPS27A+UBE2H complex activates [this gene product] [SIGNOR; PMID 34199813]
18. RPS27A+UBE2I complex activates [this gene product] [SIGNOR; PMID 34199813]
19. RPS27A+UBE2J1 complex activates [this gene product] [SIGNOR; PMID 34199813]
20. RPS27A+UBE2J2 complex activates [this gene product] [SIGNOR; PMID 34199813]
21. RPS27A+UBE2K complex activates [this gene product] [SIGNOR; PMID 34199813]
22. RPS27A+UBE2L3 complex activates [this gene product] [SIGNOR; PMID 34199813]
23. RPS27A+UBE2L5 complex activates [this gene product] [SIGNOR; PMID 34199813]
24. RPS27A+UBE2L6 complex activates [this gene product] [SIGNOR; PMID 34199813]
25. RPS27A+UBE2M complex activates [this gene product] [SIGNOR; PMID 34199813]
26. RPS27A+UBE2N complex activates [this gene product] [SIGNOR; PMID 34199813]
27. RPS27A+UBE2NL complex activates [this gene product] [SIGNOR; PMID 34199813]
28. RPS27A+UBE2Q1 complex activates [this gene product] [SIGNOR; PMID 34199813]
29. RPS27A+UBE2Q2 complex activates [this gene product] [SIGNOR; PMID 34199813]
30. RPS27A+UBE2R2 complex activates [this gene product] [SIGNOR; PMID 34199813]
31. RPS27A+UBE2S complex activates [this gene product] [SIGNOR; PMID 34199813]
32. RPS27A+UBE2T complex activates [this gene product] [SIGNOR; PMID 34199813]
33. RPS27A+UBE2U complex activates [this gene product] [SIGNOR; PMID 34199813]
34. RPS27A+UBE2V1 complex activates [this gene product] [SIGNOR; PMID 34199813]
35. RPS27A+UBE2V2 complex activates [this gene product] [SIGNOR; PMID 34199813]
36. RPS27A+UBE2W complex activates [this gene product] [SIGNOR; PMID 34199813]
37. RPS27A+UBE2Z complex activates [this gene product] [SIGNOR; PMID 34199813]
38. UBA52+UBE2A complex activates [this gene product] [SIGNOR; PMID 34199813]
39. UBA52+UBE2B complex activates [this gene product] [SIGNOR; PMID 34199813]
40. UBA52+UBE2C complex activates [this gene product] [SIGNOR; PMID 34199813]
41. UBA52+UBE2D1 complex activates [this gene product] [SIGNOR; PMID 34199813]
42. UBA52+UBE2D2 complex activates [this gene product] [SIGNOR; PMID 34199813]
43. UBA52+UBE2D3 complex activates [this gene product] [SIGNOR; PMID 34199813]
44. UBA52+UBE2D4 complex activates [this gene product] [SIGNOR; PMID 34199813]
45. UBA52+UBE2E1 complex activates [this gene product] [SIGNOR; PMID 34199813]
46. UBA52+UBE2E2 complex activates [this gene product] [SIGNOR; PMID 34199813]
47. UBA52+UBE2E3 complex activates [this gene product] [SIGNOR; PMID 34199813]
48. UBA52+UBE2G1 complex activates [this gene product] [SIGNOR; PMID 34199813]
49. UBA52+UBE2G2 complex activates [this gene product] [SIGNOR; PMID 34199813]
50. UBA52+UBE2H complex activates [this gene product] [SIGNOR; PMID 34199813]
51. UBA52+UBE2I complex activates [this gene product] [SIGNOR; PMID 34199813]
52. UBA52+UBE2J1 complex activates [this gene product] [SIGNOR; PMID 34199813]
53. UBA52+UBE2J2 complex activates [this gene product] [SIGNOR; PMID 34199813]
54. UBA52+UBE2K complex activates [this gene product] [SIGNOR; PMID 34199813]
55. UBA52+UBE2L3 complex activates [this gene product] [SIGNOR; PMID 34199813]
56. UBA52+UBE2L5 complex activates [this gene product] [SIGNOR; PMID 34199813]
57. UBA52+UBE2L6 complex activates [this gene product] [SIGNOR; PMID 34199813]
58. UBA52+UBE2M complex activates [this gene product] [SIGNOR; PMID 34199813]
59. UBA52+UBE2N complex activates [this gene product] [SIGNOR; PMID 34199813]
60. UBA52+UBE2NL complex activates [this gene product] [SIGNOR; PMID 34199813]
61. UBA52+UBE2Q1 complex activates [this gene product] [SIGNOR; PMID 34199813]
62. UBA52+UBE2Q2 complex activates [this gene product] [SIGNOR; PMID 34199813]
63. UBA52+UBE2R2 complex activates [this gene product] [SIGNOR; PMID 34199813]
64. UBA52+UBE2S complex activates [this gene product] [SIGNOR; PMID 34199813]
65. UBA52+UBE2T complex activates [this gene product] [SIGNOR; PMID 34199813]
66. UBA52+UBE2U complex activates [this gene product] [SIGNOR; PMID 34199813]
67. UBA52+UBE2V1 complex activates [this gene product] [SIGNOR; PMID 34199813]
68. UBA52+UBE2V2 complex activates [this gene product] [SIGNOR; PMID 34199813]
69. UBA52+UBE2W complex activates [this gene product] [SIGNOR; PMID 34199813]
70. UBA52+UBE2Z complex activates [this gene product] [SIGNOR; PMID 34199813]
71. UBB+UBE2A complex activates [this gene product] [SIGNOR; PMID 34199813]
72. UBB+UBE2B complex activates [this gene product] [SIGNOR; PMID 34199813]
73. UBB+UBE2C complex activates [this gene product] [SIGNOR; PMID 34199813]
74. UBB+UBE2D1 complex activates [this gene product] [SIGNOR; PMID 34199813]
75. UBB+UBE2D2 complex activates [this gene product] [SIGNOR; PMID 34199813]
76. UBB+UBE2D3 complex activates [this gene product] [SIGNOR; PMID 34199813]
77. UBB+UBE2D4 complex activates [this gene product] [SIGNOR; PMID 34199813]
78. UBB+UBE2E1 complex activates [this gene product] [SIGNOR; PMID 34199813]
79. UBB+UBE2E2 complex activates [this gene product] [SIGNOR; PMID 34199813]
80. UBB+UBE2E3 complex activates [this gene product] [SIGNOR; PMID 34199813]
81. UBB+UBE2G1 complex activates [this gene product] [SIGNOR; PMID 34199813]
82. UBB+UBE2G2 complex activates [this gene product] [SIGNOR; PMID 34199813]
83. UBB+UBE2H complex activates [this gene product] [SIGNOR; PMID 34199813]
84. UBB+UBE2I complex activates [this gene product] [SIGNOR; PMID 34199813]
85. UBB+UBE2J1 complex activates [this gene product] [SIGNOR; PMID 34199813]
86. UBB+UBE2J2 complex activates [this gene product] [SIGNOR; PMID 34199813]
87. UBB+UBE2K complex activates [this gene product] [SIGNOR; PMID 34199813]
88. UBB+UBE2L3 complex activates [this gene product] [SIGNOR; PMID 34199813]
89. UBB+UBE2L5 complex activates [this gene product] [SIGNOR; PMID 34199813]
90. UBB+UBE2L6 complex activates [this gene product] [SIGNOR; PMID 34199813]
91. UBB+UBE2M complex activates [this gene product] [SIGNOR; PMID 34199813]
92. UBB+UBE2N complex activates [this gene product] [SIGNOR; PMID 34199813]
93. UBB+UBE2NL complex activates [this gene product] [SIGNOR; PMID 34199813]
94. UBB+UBE2Q1 complex activates [this gene product] [SIGNOR; PMID 34199813]
95. UBB+UBE2Q2 complex activates [this gene product] [SIGNOR; PMID 34199813]
96. UBB+UBE2R2 complex activates [this gene product] [SIGNOR; PMID 34199813]
97. UBB+UBE2S complex activates [this gene product] [SIGNOR; PMID 34199813]
98. UBB+UBE2T complex activates [this gene product] [SIGNOR; PMID 34199813]
99. UBB+UBE2U complex activates [this gene product] [SIGNOR; PMID 34199813]
100. UBB+UBE2V1 complex activates [this gene product] [SIGNOR; PMID 34199813]
101. UBB+UBE2V2 complex activates [this gene product] [SIGNOR; PMID 34199813]
102. UBB+UBE2W complex activates [this gene product] [SIGNOR; PMID 34199813]
103. UBB+UBE2Z complex activates [this gene product] [SIGNOR; PMID 34199813]
104. UBC+UBE2A complex activates [this gene product] [SIGNOR; PMID 34199813]
105. UBC+UBE2B complex activates [this gene product] [SIGNOR; PMID 34199813]
106. UBC+UBE2C complex activates [this gene product] [SIGNOR; PMID 34199813]
107. UBC+UBE2D1 complex activates [this gene product] [SIGNOR; PMID 34199813]
108. UBC+UBE2D2 complex activates [this gene product] [SIGNOR; PMID 34199813]
109. UBC+UBE2D3 complex activates [this gene product] [SIGNOR; PMID 34199813]
110. UBC+UBE2D4 complex activates [this gene product] [SIGNOR; PMID 34199813]
111. UBC+UBE2E1 complex activates [this gene product] [SIGNOR; PMID 34199813]
112. UBC+UBE2E2 complex activates [this gene product] [SIGNOR; PMID 34199813]
113. UBC+UBE2E3 complex activates [this gene product] [SIGNOR; PMID 34199813]
114. UBC+UBE2G1 complex activates [this gene product] [SIGNOR; PMID 34199813]
115. UBC+UBE2G2 complex activates [this gene product] [SIGNOR; PMID 34199813]
116. UBC+UBE2H complex activates [this gene product] [SIGNOR; PMID 34199813]
117. UBC+UBE2I complex activates [this gene product] [SIGNOR; PMID 34199813]
118. UBC+UBE2J1 complex activates [this gene product] [SIGNOR; PMID 34199813]
119. UBC+UBE2J2 complex activates [this gene product] [SIGNOR; PMID 34199813]
120. UBC+UBE2K complex activates [this gene product] [SIGNOR; PMID 34199813]
121. UBC+UBE2L3 complex activates [this gene product] [SIGNOR; PMID 34199813]
122. UBC+UBE2L5 complex activates [this gene product] [SIGNOR; PMID 34199813]
123. UBC+UBE2L6 complex activates [this gene product] [SIGNOR; PMID 34199813]
124. UBC+UBE2M complex activates [this gene product] [SIGNOR; PMID 34199813]
125. UBC+UBE2N complex activates [this gene product] [SIGNOR; PMID 34199813]
126. UBC+UBE2NL complex activates [this gene product] [SIGNOR; PMID 34199813]
127. UBC+UBE2Q1 complex activates [this gene product] [SIGNOR; PMID 34199813]
128. UBC+UBE2Q2 complex activates [this gene product] [SIGNOR; PMID 34199813]
129. UBC+UBE2R2 complex activates [this gene product] [SIGNOR; PMID 34199813]
130. UBC+UBE2S complex activates [this gene product] [SIGNOR; PMID 34199813]
131. UBC+UBE2T complex activates [this gene product] [SIGNOR; PMID 34199813]
132. UBC+UBE2U complex activates [this gene product] [SIGNOR; PMID 34199813]
133. UBC+UBE2V1 complex activates [this gene product] [SIGNOR; PMID 34199813]
134. UBC+UBE2V2 complex activates [this gene product] [SIGNOR; PMID 34199813]
135. UBC+UBE2W complex activates [this gene product] [SIGNOR; PMID 34199813]
136. UBC+UBE2Z complex activates [this gene product] [SIGNOR; PMID 34199813]
137. Signalling regulators without a cited paper, each acts on [this gene product]: TRIM24 [PhosphoPoint]
138. Binding partners, no direction known: CCDC90B [HPRD, SPIKE; PMID 16169070]; COL4A5 [HPRD, SPIKE; PMID 16169070]; EEF1A1 [HPRD, SPIKE; PMID 16169070]; LRIF1 [HPRD, SPIKE; PMID 16169070]; SETDB1 [HPRD, SPIKE; PMID 16169070]; TLE1 [HPRD, SPIKE; PMID 16169070]; UBE2D1 [HINT, IntAct, SPIKE; PMID 33961781, 19549727]; UBE2D2 [HINT, IntAct, Lit-BM-17, SPIKE; PMID 29643511, 33961781, 19549727, 26186194]; UBE2D3 [HINT, SPIKE; PMID 33961781, 19549727]; UBE2D4 [HINT, SPIKE; PMID 33961781, 19549727]; UBE2E3 [HINT, SPIKE; PMID 33961781, 19549727]; UTP14A [HPRD, SPIKE; PMID 16169070]

Intercellular roles and location: intracellular

Target: RNF10
Identifier: Q8N5U6
Protein name: E3 ubiquitin-protein ligase RNF10